Dichlorvos
Gallotia galloti, Comparative Toxicogenomics Database, MeSH D004006

Dichlorvos results in decreased activity of protein:
- BCHE (PMID 12558160)

Interactions in context:
- Dichlorvos results in increased phosphorylation of and results in decreased activity of BCHE protein (PMID 12389909)
- pralidoxime inhibits the reaction [Dichlorvos results in decreased activity of BCHE protein] (PMID 12558160)
